Pathway: UMP biosynthesis via de novo pathway
Organism: Clostridium tetani (strain Massachusetts / E88)

Class: Pyrimidine metabolism

Sub-pathway: UMP from orotate
Step 1 of 2: Orotate phosphoribosyltransferase, gene pyrE (CTC_02378), UniProt Q891J4, EC 2.4.2.10
  orotidine 5'-phosphate + diphosphate = orotate + 5-phospho-alpha-D-ribose 1-diphosphate [RHEA:10380]
  Cofactors: Mg(2+)
  Function: Catalyzes the transfer of a ribosyl phosphate group from 5-phosphoribose 1-diphosphate to orotate, leading to the formation of orotidine monophosphate (OMP).
  Evidence for the pathway: by sequence model
Step 2 of 2: Orotidine 5'-phosphate decarboxylase, gene pyrF (CTC_02381), UniProt Q891J1, EC 4.1.1.23
  orotidine 5'-phosphate + H(+) = UMP + CO2 [RHEA:11596]
  Evidence for the pathway: by sequence model
